thiamine diphosphate biosynthesis IV (eukaryotes)

Organism: Arabidopsis thaliana
Source: AraCyc 15.0

Identifier: PWY-6908
Synonyms: thiamin diphosphate biosynthesis IV (eukaryotes); vitamin B1 biosynthesis IV (eukaryotes); thiamine diphosphate biosynthesis (plants)
Pathway class: Thiamine Diphosphate Biosynthesis
Linked pathways: 4-methyl-5-(2-phosphooxyethyl)thiazole -> thiazole biosynthesis III (eukaryotes); 4-amino-2-methyl-5-(diphosphomethyl)pyrimidine -> 4-amino-2-methyl-5-diphosphomethylpyrimidine biosynthesis
Evidence: experimental
References: PMID 17611796

Summary:
General Background

Thiamin diphosphate, also known as vitamin B1, is known to play a fundamental role in energy metabolism. It is an essential cofactor for a variety of enzymes such as transketolase, pyruvate dehydrogenase, pyruvate decarboxylase, and α-ketoglutarate dehydrogenase [PMID 15326535]. Its discovery followed from the original early research on the anti-beriberi factor found in rice bran. Beriberi, a neurological disease, was particularly prevalent in Asia, where the refining of rice resulted in the removal of the thiamin-containing husk. Thiamin is synthesized de novo by microorganisms, plants and some lower eukaryotes (e.g. Plasmodium), but not by higher eukaryotes, which must obtain it through their diet.

About This Pathway

Thiamin biosynthesis is composed of the separate formation of the pyrimidine and thiazole moieties, which are subsequently coupled to form thiamine phosphate (see thiamine diphosphate biosynthesis II (Bacillus)).

This pathway describes the last part of the thiamin biosynthesis pathway in Staphylococcus aureus - the coupling of the two moieties of thiamin, the thiazole and the pyrimidine, forming thiamine phosphate, and its phosphorylation to the biologically active form, thiamine diphosphate.

While most bacteria achieve this phosphorylation in a single step, catalyzed by thiamine monophosphate kinase (G6234) (see thiamine diphosphate biosynthesis II (Bacillus)), eukaryotes lack that enzyme and instead utilize a pathway where thiamine phosphate is first dephosphorylated to thiamine, which is then diphosphorylated to thiamine diphosphate (see superpathway of thiamine diphosphate biosynthesis III (eukaryotes)) [PMID 19888457].

The first step in this pathway is catalyzed in Arabidopsis by the TH1 gene product, a multifunctional, chloroplast-localized protein capable of catalyzing several sequential steps in thiamin (vitamin B1) biosynthesis [PMID 17174261, 16666289].

The next step, Thiamin phosphate phosphatase, has been detected in partially purified Arabidopsis extracts, and was associated with a low molecular weight (~10 kD) protein [PMID 16666289]. However, the exact identity of this enzyme is still not known. 

The last step in the pathway is catalyzed in Arabidopsis by two similar cytosolic proteins, TPK1 and TPK2 [PMID 17611796].

The subcellular compartmentalization of thiamine biosynthesis is a subject of on-going investigation. While the Arabidopsis proteins TH1, ThiC, and TH1, which catalyze the early parts of the pathway, all localize to the chloroplasts [PMID 18048325, 18332905, 17174261, 11575719], the downstream TPK1 and TPK2 enzymes are both cytosolic in Arabidopsis [PMID 17611796], suggesting that intermediates in the vitamin B1 biosynthesis pathway may need to be transported out of organelles for TPP synthesis to be completed.

Reactions in order:
1. H+ + 4-methyl-5-(2-phosphooxyethyl)thiazole + 4-amino-2-methyl-5-(diphosphomethyl)pyrimidine => thiamine phosphate + diphosphate (EC 2.5.1.3; THI-P-SYN-RXN)
   enzyme: thiamin monophosphate pyrophosphorylase, encoded by TH1 (AT1G22940.1); Km 4-amino-2-methyl-5-(diphosphomethyl)pyrimidine 1.8 µM, 4-methyl-5-(2-phosphooxyethyl)thiazole 2.7 µM; located in chloroplast; evidence: experimental, PMID 17174261, 16666289
   enzyme: thiamine-phosphate diphosphorylase, encoded by AT1G21065.1; evidence: computational
2. thiamine phosphate + H2O => thiamine + phosphate (EC 3.1.3.100; RXNQT-4191)
   enzyme: thiamine monophosphate phosphatase, encoded by AT4G29530.1; evidence: experimental, PMID 16666289
3. thiamine + ATP => H+ + thiamine diphosphate + AMP (EC 2.7.6.2; THIAMIN-PYROPHOSPHOKINASE-RXN)
   enzyme: thiamin pyrophosphokinase, encoded by TPK2 (AT2G44750.2); Km thiamine 1.28 µM; located in cytosol; evidence: experimental, PMID 17611796
   enzyme: thiamine pyrophosphokinase, encoded by AT5G19470.2, AT1G02880.6; evidence: computational
   enzyme: thiamin pyrophosphokinase, encoded by TPK1 (AT1G02880.3); Km thiamine 0.96 µM; located in cytosol; evidence: experimental, PMID 17611796
   enzyme: thiamine diphosphokinase, encoded by AT5G19460.1; evidence: computational

Genes (7): TH1, AT1G21065, AT4G29530, TPK2, NUDT24, TPK1, NUDT20
